A KEGG ortholog group

Functional classification
  KEGG Orthology (KO) > Brite Hierarchies > Protein families: signaling and cellular processes > Antimicrobial resistance genes
  Enzymes > 2. Transferases > 2.3  Acyltransferases > 2.3.1  Transferring groups other than aminoacyl groups > 2.3.1.82  this ortholog
  Antimicrobial resistance genes > Gene variants > Aminoglycoside resistance genes > N-Acetyltransferases

The ortholog described above: aminoglycoside 6'-N-acetyltransferase
KEGG ortholog K00663
Symbol: aacA
EC: 2.3.1.82

Cross-references
  COG: COG1670
  GO: 0047663

References
  Shaw KJ et al. Molecular genetics of aminoglycoside resistance genes and familial relationships of the aminoglycoside-modifying enzymes. Microbiol Rev 57:138-63 (1993) PMID:8385262
